Biosynthesis of elsinochrome A in Elsinoe fawcettii

Organism: Elsinoe fawcettii (NCBI taxon 40997)
Biosynthetic class: PKS
Locus: EU086466.1
Annotation: completeness unknown, quality questionable, entry retired (Reference sequence contains only a single gene).

Compounds
- elsinochrome A: C30H24O10, 544.1369 Da; SMILES CC(=O)[C@@H]1[C@H](C2=C(C(=C3C(=O)C=C(C4=C5C(=CC(=O)C6=C(C(=C1C(=C56)C2=C43)OC)O)OC)OC)O)OC)C(=O)C; structure evidence: X-ray crystallography [doi:10.1107/s0108270188012831]; database ids pubchem:101523

References: PMID 18321192, PMID 189576, doi:10.1107/s0108270188012831